A biosynthetic gene cluster
Organism: Paenibacillus polymyxa E681 (NCBI taxon 349520)
Biosynthetic class: NRPS, Type I
Locus: NC_014483.2, positions 2569478-2611964
Annotation: completeness unknown, quality questionable, entry retired (Duplicate of BGC0001728).

Genes, in cluster order
- fabD (PPE_RS11470, WP_013310340.1; 406 aa, + strand): ACP S-malonyltransferase. predicted role: biosynthetic; domain order PKS_AT; EC 2.3.1.39
- PPE_RS11475 (2029 aa, + strand): aminotransferase class III-fold pyridoxal phosphate-dependent enzyme. predicted role: biosynthetic; domain order CAL_domain - PCP - PKS_KS(Trans-AT-KS) - Trans-AT_docking - PP-binding - Aminotran_3
- PPE_RS11480 (WP_013310342.1; 2959 aa, + strand): non-ribosomal peptide synthetase. predicted role: biosynthetic; domain order PP-binding - Aminotran_3 - Condensation_LCL - PCP - Condensation_LCL - AMP-binding - PCP - Epimerization - TIGR01720; EC 5.1.1.11
- PPE_RS24095 (WP_013310343.1; 1541 aa, + strand): non-ribosomal peptide synthetase. predicted role: biosynthetic; domain order NRPS-COM_Nterm - Condensation_DCL - AMP-binding - PCP - Epimerization - TIGR01720; EC 5.1.1.11
- PPE_RS24100 (WP_043882190.1; 6999 aa, + strand): non-ribosomal peptide synthetase. predicted role: biosynthetic; domain order NRPS-COM_Nterm - Condensation_DCL - AMP-binding - PCP - Epimerization - TIGR01720 - Condensation_DCL - AMP-binding - PCP - Epimerization - TIGR01720 - Condensation_DCL - AMP-binding - PCP - Condensation_LCL - AMP-binding - PCP - Condensation_LCL - AMP-binding - PCP - Condensation_LCL

Assembly line
Modules named Unk have no recorded position, so they may be out of order or listed twice.
Module Unk01 on PPE_RS11480 (NRPS type1): adenylation selecting serine [Structure-based inference; Sequence-based prediction]
Module Unk02 on PPE_RS24095 (NRPS type1): adenylation selecting 2,4-diaminobutyric acid [Structure-based inference; Sequence-based prediction]
Module Unk03 on PPE_RS24100 (NRPS type1): adenylation selecting phenylalanine [Structure-based inference; Sequence-based prediction]
Module Unk04 on PPE_RS24100 (NRPS type1): adenylation selecting valine [Structure-based inference; Sequence-based prediction]
Module Unk05 on PPE_RS24100 (NRPS type1): adenylation selecting phenylalanine [Structure-based inference; Sequence-based prediction]
Module Unk06 on PPE_RS24100 (NRPS type1): adenylation selecting tyrosine [Structure-based inference; Sequence-based prediction]
Module Unk07 on PPE_RS24100 (NRPS type1): adenylation selecting glutamic acid [Structure-based inference; Sequence-based prediction]

References: PMID 29369464

This cluster makes paenilipoheptin (MIBiG BGC0001993).

Compounds
- paenilipoheptin

See also: BGC0001728